Pathway: 3-deoxy-D-manno-octulosonate biosynthesis
Organism: Burkholderia pseudomallei (strain K96243)

Class: Carbohydrate biosynthesis

Sub-pathway: 3-deoxy-D-manno-octulosonate from D-ribulose 5-phosphate
Step 2 of 3: 2-dehydro-3-deoxyphosphooctonate aldolase 1, gene kdsA1 (BPSL2271), UniProt Q63SP9, EC 2.5.1.55
  D-arabinose 5-phosphate + phosphoenolpyruvate + H2O = 3-deoxy-alpha-D-manno-2-octulosonate-8-phosphate + phosphate [RHEA:14053]
  Location: Cytoplasm
  Evidence for the pathway: by sequence model
Step 2 of 3: 2-dehydro-3-deoxyphosphooctonate aldolase 2, gene kdsA2 (BPSL2772), UniProt Q63RA1, EC 2.5.1.55
  D-arabinose 5-phosphate + phosphoenolpyruvate + H2O = 3-deoxy-alpha-D-manno-2-octulosonate-8-phosphate + phosphate [RHEA:14053]
  Location: Cytoplasm
  Evidence for the pathway: by sequence model
